Possible Homo sapiens genes, matched automatically to the figure's text: DROSHA, RAN, AGO2

Caption: miRNA biogenesis initiates in the nucleus with transcription of primary miRNA transcripts from miRNA coding genes by RNA Polymerase II or III. pri-miRNA converted to hair-pin loop pre-miRNA by enzymatic digestion with Drosha and DGCR8 proteins. Pre-miRNA is transported to the cytoplasm by Exportin-5/Ran/GTP proteins and is digested by the cytoplasmic proteins Dicer/TRBP and generates miRNA duplex. The duplex structure is unwound by helicase, and a mature miRNA strand is generated. Mature miRNAs form the RISC complex with the Ago2 protein. The mature miRNAs target the 3′UTR of mRNA and modulate gene activity either by suppressing mRNA cleavage or the translation.
Paper: A Critical Evaluation of Neuroprotective and Neurodegenerative MicroRNAs in Alzheimer’s Disease. P. Hemachandra Reddy, et al. Biochem Biophys Res Commun. ;483(4):1156-1165. PMC5343756, F1
Pathway figure: A Critical Evaluation of Neuroprotective and Neurodegenerative MicroRNAs in Alzheimer’s Disease
